Organism: Candida glabrata CBS138
Source: YEASTRACT+
Targets: 1 genes: 1 with DNA binding evidence, 0 with expression evidence, 0 with both
Sign: positive means that the factor raises the gene's expression

DNA footprinting (direct evidence; PMID 19426114). Strain CBS138. Condition: Sorbic acid stress. Genes positively regulated (1):
PDR12

Regulon: WAR1 regulon
Systematic name: CAGL0H04367g
